Organism: Bifidobacteria
Source: RegPrecise 3
Regulator type: Transcription factor
Genomes: Bifidobacterium longum NCC2705 (2 genes); Bifidobacterium adolescentis ATCC 15703 (2 genes); Bifidobacterium longum subsp. infantis ATCC 15697 (2 genes); Bifidobacterium dentium Bd1 (2 genes); Bifidobacterium animalis subsp. lactis AD011 (2 genes); Bifidobacterium breve DSM 20213 (2 genes); Bifidobacterium angulatum DSM 20098 (2 genes); Bifidobacterium gallicum DSM 20093 (2 genes)
Most common sites: GACGTAAATCGATTGACGTC, TACGTCAATCGATTGACGTA, GACGTCAATCGATTGACGTA, GACGTCAAACGATTGACGTC, GACGTCAAACGATTGACGAA, GGCGTCAATCGATTTACGTC

Regulated gene orthologs, most conserved first:
- cscB (Sucrose permease, major facilitator superfamily): 8 of 8 genomes (BL0106, BAD_1149, Blon_0788, BDP_1602, BLA_0818, BIFBRE_00577, BIFANG_01828, BIFGAL_00341)
- cscA (Sucrase (EC 3.2.1.26)): 8 of 8 genomes (BL0105, BAD_1150, Blon_0787, BDP_1603, BLA_0819, BIFBRE_00576, BIFANG_01829, BIFGAL_00342)

Regulog: CscR - Bifidobacteria
Biological process: Sucrose utilization
Effector: Sucrose
Regulator family: LacI
